# Isocarbostyril
KEGG compound C06324
Also called: 1(2H)-Isoquinolinone; Isoquinolin-1(2H)-one

Properties:
  Formula: C9H7NO
  Exact mass: 145.0528
  Mol weight: 145.16

Reactions:
  Isoquinoline + Acceptor + H2O <=> Isocarbostyril + Reduced acceptor (R05151, EC 1.3.99.16)

Cross-references:
  CAS: 491-30-5
  PubChem: 8560
  ChEBI: 18350
  PDB-CCD: 4YS[PDBj]
  NIKKAJI: J6.052F
